A human disease entry

[Genes]
  (CACD1) GUCY2D (guanylate cyclase 2D, retinal)
  (CACD2) PRPH2 (peripherin 2)

[Pathways]
  Phototransduction (hsa04744)
  Purine metabolism (hsa00230)

[Networks]
  Cytoskeleton in neurons (nt06541)

This disease is Central areolar choroidal dystrophy.
KEGG disease H01768
Category: Nervous system disease

Central areolar choroidal dystrophy (CACD) is a hereditary retinal disorder that principally affects the macula, often resulting in atrophy of the retinal pigment epithelium and choriocapillaris in the center of the macula. Dysfunction of macular photoreceptors usually leads to a decrease in visual acuity, generally occurring between the ages of 30 and 60 years. Autosomal-recessive cases that are caused by mutations in GUCY2D have been reported. However, in most cases, CACD is inherited as an autosomal-dominant trait. Autosomal-dominant CACD is genetically heterogeneous but mutations in the peripherin/RDS gene (PRPH2) seem to be the most common cause. The PRPH2 encodes a photoreceptor-specific glycoprotein. It is believed to play an important role in the assembly, orientation, and physical stability of photoreceptor outer segment disks.

[Parent group]
  Macular dystrophy

[Classification]
  Human diseases in ICD-11 classification > 09 Diseases of the visual system > Disorders of the eyeball posterior segment > Disorders of the choroid > 9B61  Choroidal dystrophy
  Pathway-based classification of diseases > Cellular process > nt06541  Cytoskeleton in neurons

[Cross-references]
  ICD-11: 9B61
  MeSH: C535358 C567750
  OMIM: 215500 613105

[References]
  Boon CJ et al. Central areolar choroidal dystrophy. Ophthalmology 116:771-82, 782.e1 (2009) doi:10.1016/j.ophtha.2008.12.019
  Anand S et al. Macular dystrophy associated with the Arg172Trp substitution in peripherin/RDS: genotype-phenotype correlation. Retina 29:682-8 (2009) doi:10.1097/IAE.0b013e318198dbed
  Hughes AE et al. A novel GUCY2D mutation, V933A, causes central areolar choroidal dystrophy. Invest Ophthalmol Vis Sci 53:4748-53 (2012) doi:10.1167/iovs.12-10061
